DRGX (Homo sapiens): relations recorded in Comparative Toxicogenomics Database

DRGX is affected by Aflatoxin B2 alpha [PMID 30157460]; Arsenic [PMID 25304211]; N-methyl-4-phenylpyridinium [PMID 24810058]; O-methyleugenol [PMID 32234424]; benzo[a]pyrene [PMID 27901495, 32234424]; fulvestrant [PMID 31601247]; propanal [PMID 26079696]; rotenone [PMID 29955902]; tebuconazole [PMID 30458266].